ZM 230487
Mus musculus, Comparative Toxicogenomics Database, MeSH C088450

Interactions in context:
- ZM 230487 inhibits the reaction [Zymosan results in increased expression of HMOX1 protein] (PMID 11454666)
- ZM 230487 inhibits the reaction [[Zymosan results in increased expression of NOS2 protein] which results in increased chemical synthesis of Nitrites] (PMID 11454666)
